Relations of Homo sapiens JUN in PhosphoSitePlus, through Pathway Commons

JUN has its phosphorylation controlled by ABL1 [PMID 10637231, 26217035]; CDK3 [PMID 1496019, 1922387, 7737130, 7744008, 8072547, 8137421 and 143 more]; CSNK2A1 [PMID 1516134, 1846781, 7600582, 7744008, 7992057, 9184210 and 38 more]; GSK3B [PMID 1516134, 1846781, 7744008, 16023596, 17215518, 17482134 and 22 more]; MAPK1 [PMID 1496019, 1922387, 7600582, 7737130, 7744008, 7992057 and 160 more]; MAPK15 [PMID 1496019, 1922387, 7737130, 7744008, 8072547, 8137421 and 143 more]; MAPK3 [PMID 1496019, 1922387, 7600582, 7737130, 7744008, 7992057 and 160 more]; MAPK8 [PMID 1496019, 1922387, 7600582, 7652575, 7737130, 7744008 and 188 more]; MAPK9 [PMID 1496019, 1922387, 7486667, 7600582, 7737130, 7744008 and 178 more]; PAK2 [PMID 7744008, 9662434, 12853483, 17920329, 19935718, 21177766 and 3 more]; PBK [PMID 1496019, 1922387, 7737130, 7744008, 8072547, 8137421 and 143 more]; PLK3 [PMID 1496019, 1922387, 7737130, 7744008, 8072547, 8137421 and 143 more]; PRKD1 [PMID 1496019, 1922387, 7737130, 7744008, 8072547, 8137421 and 111 more]; VRK1 [PMID 1496019, 1922387, 7737130, 7744008, 8072547, 8137421 and 143 more].
JUN has its state changed by CSNK2A1 [PMID 1516134, 1846781, 7600582, 7744008, 7992057, 9184210 and 38 more]; GSK3B [PMID 1516134, 1846781, 7744008, 10523630, 11114721, 16023596 and 24 more]; MAPK1 [PMID 1496019, 1922387, 7600582, 7737130, 7744008, 7992057 and 167 more]; MAPK3 [PMID 1496019, 1922387, 7600582, 7737130, 7744008, 7992057 and 167 more]; MAPK8 [PMID 1496019, 1922387, 7600582, 7652575, 7737130, 7744008 and 198 more]; MAPK9 [PMID 1496019, 1922387, 7486667, 7600582, 7737130, 7744008 and 178 more].